Operon: sigH to secE operon
Species: Bacillus subtilis 168
Database: SubtiWiki

Genes in order:
1. sigH (BSU_00980): RNA polymerase sigma factor SigH
2. rpmGB (BSU_00990): ribosomal protein L33b
3. secE (BSU_01000): preprotein translocase subunit

Repressed by: abrB
Sigma factor: sigA
